1H-(1,2,3)oxadiazolo(4,4-a)quinoxalin-1-one
Rattus norvegicus, Comparative Toxicogenomics Database, MeSH C494582

Interactions in context:
- 1H-(1,2,3)oxadiazolo(4,4-a)quinoxalin-1-one inhibits the reaction [Nitric Oxide Donors results in decreased activity of CASP3 protein] (PMID 9388267)
- Dithiothreitol inhibits the reaction [1H-(1,2,3)oxadiazolo(4,4-a)quinoxalin-1-one inhibits the reaction [[Nitric Oxide Donors results in increased abundance of Nitric Oxide] which results in decreased activity of CASP3 protein]] (PMID 9388267)
